# FBXO43
Organism: Homo sapiens
Identifier: Q4G163
Protein name: F-box only protein 43

Regulation collected from pathway and interaction resources:
CAMK2A (Calcium/calmodulin-dependent protein kinase type II subunit alpha) activates (majority of sources) or inhibits FBXO43 [PhosphoSite, SIGNOR, Wang, iPTMnet; PMID 16407128]
Signalling regulators without a cited paper, each inhibits FBXO43: BTRC, CAMK2B, CAMK2D, CAMK2G, CCNB1, CDK1, CUL1, FBXW11, PLK1, RBX1 [Wang]; SKP1 [HuRI, Wang]
Signalling regulators without a cited paper, each activates FBXO43: PPP2CA, PPP2CB, PPP2R1B [Wang]; PPP2R1A [HuRI, Wang]
E2F1 (Transcription factor E2F1) induces transcription of FBXO43 [ARACNe-GTEx, TFactS, DoRothEA confidence A; PMID 18439978]
Phosphorylation at Ser192 by CAMK2A [SIGNOR; PMID 16407128]
Phosphorylation at Thr234 by CAMK2A [PhosphoSite]

Intercellular roles and location: intracellular